EC 6.3.2.54: L-2,3-diaminopropanoate--citrate ligase

Reaction catalysed:
- (S)-2,3-diaminopropanoate + citrate + ATP = 2-[(L-alanin-3-ylcarbamoyl)methyl]-2-hydroxybutanedioate + AMP + diphosphate
Other names: 2-[(L-alanin-3-ylcarbamoyl)methyl]-2-hydroxybutanedioate synthtase
Comments:
- Requires Mg(2+).
- The enzyme, characterized from the bacterium Staphylococcus aureus, is involved in the biosynthesis of the siderophore staphyloferrin B.
- It belongs to a class of siderophore synthases known as type A nonribosomal peptide synthase-independent synthases (NIS).
- Type A NIS enzymes are responsible for the formation of amide or ester bonds between polyamines or amino alcohols and a prochiral carboxyl group of citrate.
- The enzyme forms a citrate adenylate intermediate prior to ligation.
Class: Ligases (EC 6.-.-.-) > Forming carbon-nitrogen bonds (EC 6.3.-.-) > Acid--amino-acid ligases (peptide synthases) (EC 6.3.2.-)
Rhea reactions: (S)-2,3-diaminopropanoate + citrate + ATP = 2-[(L-alanin-3-ylcarbamoyl)methyl]-2-hydroxybutanedioate + AMP + diphosphate (RHEA:59124)
Pathways recorded on its proteins:
- Siderophore biosynthesis (1)

Swiss-Prot proteins (1 in 1 organisms):
- Staphylococcus aureus (strain NCTC 8325 / PS 47): sbnE (Q2G1M9)
